Pds5a: innate immunity interactions
Curated in InnateDB. Organism: Mus musculus.

Eed interacts with Pds5a (physical association). coimmunoprecipitation, stem cell, embryo, PMID 24457600; affinity chromatography technology, PMID 24457600